Organism: Homo sapiens
Type: enzyme
EC: 3.1.2.2, 3.1.2.22
Location: Lysosome
General function: Involved in palmitoyl-(protein) hydrolase activity
Specific function: Removes thioester-linked fatty acyl groups such as palmitate from modified cysteine residues in proteins or peptides during lysosomal degradation. Prefers acyl chain lengths of 14 to 18 carbons.
Domains: Palm_thioest (PF02089)

Reactions
Palmitoyl-[protein] + Water = Palmitic acid + [protein] (experimental data)
reaction R01274 (experimental data)

Pathways
Fatty acid elongation (map00062); Fatty Acid Elongation In Mitochondria (SMP00054); Long-chain-3-hydroxyacyl-coa dehydrogenase deficiency (LCHAD) (SMP00544); Lysosome (map04142)

Associated metabolites
Palmityl-CoA; Palmitic acid; Coenzyme A; Water

Gene Ontology
Biological process: brain development; negative regulation of cell growth; visual perception; neurotransmitter secretion; grooming behavior; adult locomotory behavior; regulation of synapse structure and activity; protein transport; negative regulation of neuron apoptotic process; receptor-mediated endocytosis; positive regulation of receptor-mediated endocytosis; apoptotic DNA fragmentation; associative learning; cellular protein catabolic process; cofactor metabolic process; cofactor transport; lysosomal lumen acidification; membrane raft organization; neuron development; pinocytosis; positive regulation of pinocytosis; protein depalmitoylation; regulation of phospholipase A2 activity; sphingolipid catabolic process
Cellular component: cytosol; nucleus; lysosome; extracellular space; axon; membrane raft; dendrite; Golgi apparatus; extracellular region; neuronal cell body; synaptic vesicle
Function: hydrolase activity, acting on ester bonds; catalytic activity; hydrolase activity; thiolester hydrolase activity; palmitoyl-(protein) hydrolase activity
Molecular function: palmitoyl-CoA hydrolase activity; palmitoyl-(protein) hydrolase activity
Process: metabolic process; macromolecule metabolic process; macromolecule modification; protein modification process

References
PMID 19159218, PMID 15489334, PMID 12754519, PMID 7637805, PMID 8633062, PMID 8786130, PMID 8816748, PMID 9425237, PMID 9664077, PMID 11506414, PMID 19201763

Protein: Palmitoyl-protein thioesterase 1 (gene PPT1, UniProt P50897, HMDBP01050, locus 1p32); also called PPT-1, Palmitoyl-protein hydrolase 1